# probable lipoprotein NlpC
KEGG ortholog K13695
Symbol: nlpC

[Functional classification]
* KEGG Orthology (KO) > Brite Hierarchies > Protein families: metabolism > Peptidases and inhibitors
* Peptidases and inhibitors > Cysteine peptidases > Family C40

[Genes in model organisms]
* Escherichia coli K-12 MG1655: nlpC

[Cross-references]
* COG: COG0791

[References]
* Anantharaman V and Aravind L. Evolutionary history, structural features and biochemical diversity of the NlpC/P60 superfamily of enzymes. Genome Biol 4:R11 (2003) PMID:12620121
